# Type III PI4K
Organism: Homo sapiens
Source: UniProt family, subfamily

Members (4):
- PI4KA, PI4KAP1, PI4KAP2, PI4KB